SF3B4 (splicing factor 3b, subunit 4, 49kDa)
Signalling relations curated in SPIKE. Organism: Homo sapiens.

- Member of: SF3B (complex)
- Interacts with: NCK1 [PMID 17474147]; WHR1 (Y2H) [PMID 14667819, 17145710]; CD2BP2 [PMID 15105431]; SF3B2 (IP) [PMID 16189514]; ABL1 [PMID 17474147]; SS18L1 (IP) [PMID 16189514]; WBP4 [PMID 16055720]; SLK [PMID 17474147]; SMNDC1 (Y2H) [PMID 17145710, 17353931]; GCC1 (IP) [PMID 16713569]; SF3A2 [PMID 17332742]; GRB2 [PMID 17474147]; FYN [PMID 17474147]; MAPK9 (IP) [PMID 16189514]; NCK2 (IP) [PMID 16189514, 16713569]; MTTP [PMID 17474147]